A microbial biotransformation rule
Aerobic Likelihood: Likely
EAWAG-BBD Reaction(s):
- 1,2-Dihydroxy-5,6,7,8-tetrahydronaphthalene (Oc1ccc2CCCCc2c1O) + O2 => 4-(2-Oxocyclohexyl)-2-hydroxy-buta-2,4-dienoate (O\C(=C\C=C1\CCCCC1=O)C([O-])=O) + H+; catalysed by 1,2-dihydroxy-5,6,7,8-tetrahydronaphthalene extradiol dioxygenase (EC 1.13.11.-); reference: Hernaez MJ, Floriano B, Rios JJ, Santero E. Appl Environ Microbiol (2002) 68(10): 4841-6.
Enzymes whose known reactions match this rule in silico (enviLink): 1,2-dihydroxy-5,6,7,8-tetrahydronaphthalene extradiol dioxygenase (EC 1.13.11.-).

Rule bt0342: 1,2-Dihydroxybenzenoid w fused aliphatic ring -> 2-Oxo-3-butenoate aliphatic ring.